Organism: Pseudomonas aeruginosa PAO1
Location: Cytoplasm
General function: Involved in acetyl-CoA C-acyltransferase activity
Specific function: Catalyzes the final step of fatty acid oxidation in which acetyl-CoA is released and the CoA ester of a fatty acid two carbons shorter is formed. Involved in the aerobic and anaerobic degradation of long-chain fatty acids

Pathways:
Benzoate degradation via hydroxylation (pae00362); Biosynthesis of unsaturated fatty acids (pae01040); Ethylbenzene degradation (pae00642); Fatty acid elongation in mitochondria (pae00062); Fatty acid metabolism (pae00071); Geraniol degradation (pae00281); Metabolic pathways (pae01100); Microbial metabolism in diverse environments (pae01120); Valine, leucine and isoleucine degradation (pae00280); alpha-Linolenic acid metabolism (pae00592)

Reactions:
3-oxo-opc8-coa => OPC6-CoA
3-Oxo-OPC6-CoA => OPC4-CoA
a 3-oxoacyl-CoA? + Coenzyme A => Acetyl-CoA + a 2,3,4-saturated fatty acyl CoA?
Acetoacetyl-CoA + Coenzyme A => Acetyl-CoA + Succinyl-CoA
3-Oxooctadecanoyl-CoA + Coenzyme A => Acetyl-CoA + Stearoyl-CoA

Metabolites:
2-Methylacetoacetyl-CoA; 3-Methylcrotonyl-CoA; 3-Oxo-OPC4-CoA; 3-Oxo-OPC6-CoA; 3-Oxoadipyl-CoA; 3-Oxodecanoyl-CoA; 3-Oxododecanoyl-CoA; 3-Oxohexadecanoyl-CoA; 3-Oxohexanoyl-CoA; 3-Oxooctadecanoyl-CoA; 3-Oxooctanoyl-CoA; 3-Oxotetradecanoyl-CoA; 3alpha,7alpha-Dihydroxy-5beta-cholestanoyl-CoA; 5-Methyl-3-oxo-4-hexenoyl-CoA; 5-Methylhex-4-enoyl-CoA; 7-Methyl-3-oxo-6-octenoyl-CoA; Acetoacetyl-CoA; Acetyl-CoA; Benzoyl acetyl-CoA; Butyryl-CoA; Coenzyme A; Decanoyl-CoA (N-C10:0CoA); Hexanoyl-CoA; Lauroyl-CoA; Octanoyl-CoA; Palmityl-CoA; Propionyl-CoA; Stearoyl-CoA; Succinyl-CoA; Tetradecanoyl-CoA

Gene Ontology:
Component: cell part; cytoplasm; intracellular part
Function: acetyl-CoA C-acyltransferase activity; acyltransferase activity; C-acyltransferase activity; catalytic activity; transferase activity; transferase activity, transferring acyl groups; transferase activity, transferring acyl groups other than amino-acyl groups
Process: carboxylic acid metabolic process; cellular metabolic process; fatty acid metabolic process; lipid catabolic process; lipid metabolic process; metabolic process; monocarboxylic acid metabolic process; organic acid metabolic process; oxoacid metabolic process; primary metabolic process

Protein: 3-ketoacyl-CoA thiolase (fadA, PA3013); also called Acetyl-CoA acyltransferase, Beta-ketothiolase, Fatty acid oxidation complex subunit beta